GLTP, glycolipid transfer protein (Homo sapiens)

Lipid-related gene in the LIPID MAPS Proteome Database (LMP002391). Gene ID 51228. UniProt Q9NZD2.

Synonyms: -
Alternate names: glycolipid transfer protein; truncated glycolipid transfer protein
Map Location: 12q24.11
Summary: The protein encoded by this gene is similar to bovine and porcine proteins which accelerate transfer of certain glycosphingolipids and glyceroglycolipids between membranes. It is thought to be a cytoplasmic protein. [provided by RefSeq, Jul 2008]
Function: Accelerates the intermembrane transfer of various glycolipids. Catalyzes the transfer of various glycosphingolipids between membranes but does not catalyze the transfer of phospholipids. May be involved in the intracellular translocation of glucosylceramides. {ECO
Similarity: Belongs to the GLTP family.
Subcellular Location: Cytoplasm .
Subunit: Monomer. {ECO
Tissue Specificity: Detected in fibroblasts (at protein level). Detected in fibroblasts and in various cancer cell lines.
GO function: glycolipid binding (IDA); glycolipid transporter activity (IDA); lipid binding (IDA)
GO process: glycolipid transport (IDA)
GO component: cytoplasm (IEA); extracellular vesicular exosome (IDA); membrane (IC)
Domains: Glycolipid transfer protein domain